The Bacterial Competence-related DNA Transformation Transporter (DNA-T) Family (TC 3.A.11)

Transporter Classification Database family. Class 3: Primary Active Transporters; subclass 3.A: P-P-bond-hydrolysis-driven transporters.

Many Gram-negative bacteria (species of Haemophilus, Neisseria, Helicobacter and Acinetobacter) as well as Gram-positive bacteria (species of Bacillus, Mycobacterium and Streptomyces) are capable of natural competence (uptake of DNA under normal physiological conditions). The mechanism appears to be fairly similar in the best studied Gram-negative and Gram-positive bacteria (Chen et al., 2005; Dubnau and Losick, 2006). However one of the three primary constituents involved in DNA uptake in Gram-positive bacteria, ComFA, an ATP-dependent helicase, has not been identified in Gram-negative bacteria, even though the other two constituents, ComEA and ComEC, have been identified and shown to be necessary for competence. In both types of organisms, three steps appear to be involved (Dubnau, 1999). (1) DNA binds to the cell surface, probably via a type IV pilus structure, (2) the DNA may or may not be cleaved, generating double strand breaks, and (3) one of the two DNA strands is taken up while the other strand is degraded on the external surface of the cell. The extracellular nuclease that is believed to digest the 2nd DNA strand is EndA (O32150) in Gram-positive bacteria (Berge et al., 2002). The best characterized uptake system is that in Bacillus subtilis. It consists of three proteins designated ComEA, ComEC and ComFA. The N-terminus of ComEA traverses the cytoplasmic membrane, and the remainder of the protein is localized to the external surface. It is a double-stranded DNA-binding receptor that extracts the DNA molecule from the type IV pilus and feeds it into the transmembrane channel. It exhibits no apparent base sequence specificity. The central hydrophobic domain of ComEC spans the membrane 8-10 times and is flanked by large N-terminal and C-terminal hydrophilic domains (Bergé et al. 2002).

Both ComEA and EC are required for DNA transport into the cytosol, but while ComEC is not required for binding, ComEA is partially required. ComFA resembles PriA of E. coli, an ATP-driven DNA translocase with homology to DNA/RNA helicases. It has Walker A- and B-type ATP-binding consensus motifs that are essential for normal rates of transport and transformation. Loss of ComFA results in a 1000x decrease in transformation, suggesting that it is not absolutely essential. The ComEA-EC-FA complex thus probably drives single-stranded DNA through the ComEC channel in a process energized by ComFA-catalyzed ATP hydrolysis. The energy source for transport has not been rigorously established, but the rate of transport is about 200 nucleotides/sec. A role for the pmf has been established both in B. subtilis and in H. influenzae (Dubnau, 1999).

The oligomeric ComEC channel protein in B. subtilis has been reported to have 7 TMSs and possibly one laterally inserted amphipathic helix (Draskovic and Dubnau, 2005). In other bacteria, ComEC homologues have 7-12 putative TMSs (see TC entries). The Bacillus protein contains an intramolecular disulfide bond in its N-terminal extracellular loop which provides stability (Draskovic and Dubnau, 2005).

ComEA and ComEC homologues are found in species of Neisseria, Haemophilus, Acinetobacter, Vibrio, Xylella, Deinococcus, Pseudomonas, Synecocystis, and E. coli. The ComEC proteins are large (about 740-840 amino acyl residues) but ComA homologues vary much more in size (from ~90 to ~250 residues). Shorter homologues of ComEC (400-570 aas) are found in Helicobacter, Treponema, Borrelia and Halobacterium species. One of the H. pylori competence proteins is homologous to a VirB DNA transfer protein of A. tumefaciens (see the IVSP family; TC #3.A.7). Moreover, some of the competence proteins of Acinetobacter do not seem to resemble those of other bacteria. Thus, although these bacteria possess homologous proteins, the mechanism of DNA uptake may not be general for all naturally transformable bacteria.

Recent evidence suggests that the DNA uptake machinery assembles and disassembles dynamically, but only at the cell poles (Hahn et al., 2005). This dynamic assembly system for single stranded DNA uptake may be coupled to processing for recombination with chromosomal DNA (Kidane and Graumann, 2005). Proteins required for transformation of Bacillus subtilis and other competent bacteria are associated with the membrane or reside in the cytosol. RecA, ComGA, ComFA and SsbB are directed to the cell poles in competent cells, and the uptake of transforming DNA occurs preferentially at the poles. In fact, ComGA, ComFA, DprA (Smf), SsbB (YwpH), RecA and YjbF (CoiA) are located at the cell poles where they colocalize. These six competence (Com) proteins reside in close proximity to one another. The com gene knockouts reduce the stabilities of Com proteins. Proteins in the transformation complex include ComEC and ComEA. Because ComGA and ComFA are membrane-associated, while DprA, SsbB, RecA and YjbF are soluble, a picture emerges of a large multiprotein polar complex, involving both cytosolic and membrane proteins. This complex mediates the binding and uptake of single-stranded DNA, the protection of this DNA from cellular nucleases and its recombination with the recipient chromosome (Kramer et al., 2007).

In competent Bacillus subtilis, seven ComG proteins are required to allow exogenous DNA to access to membrane-bound receptor ComEA during transformation. A multimeric complex called the 'competence pseudopilus' or the ComGC multimer, has a heterogeneous size, estimated to range between 40 and 100 monomers, covalently linked by disulfide bonds (Chen et al., 2006). The prepilin peptidase ComC, the thiol-disulfide oxidoreductase pair BdbDC, and all seven ComG proteins are necessary and sufficient to form the pseudopilus complex, i.e., to facilitate binding of exogenous DNA to ComEA. The initial steps of pseudopilus biogenesis include the processing of ComGC in the cytoplasmic membrane and consist of two independent events, proteolytic cleavage by ComC and formation of an intramolecular disulfide bond by BdbDC. The other ComG proteins are required to assemble the mature ComGC monomers in the membrane into a multimeric complex proposed to span the cell envelope. A role of the competence pseudopilus in DNA binding and uptake during transformation has been proposed (Chen et al., 2006).

Random cell-to-cell variations in gene expression within an isogenic population can lead to transitions between alternative states of gene expression. Little is known about how these variations (noise) in natural systems affect such transitions. In Bacillus subtilis, noise in ComK, the protein that regulates competence for DNA uptake, is thought to cause cells to transition to the competent state in which genes encoding DNA uptake proteins are expressed. Maamar et al. (2007), have demonstrated that noise in comK expression selects cells for competence and that experimental reduction of this noise decreases the number of competent cells. They show that transitions are limited temporally by a reduction in comK transcription. These results illustrate how such stochastic transitions are regulated in a natural system and suggest that noise characteristics are subject to evolutionary forces.

The generalized transport reaction catalyzed by DNA-T family members is thus believed to be:

ssDNA (out) + ATP → ssDNA (in) + ADP + Pi